Automatic matches of the figure's words to Homo sapiens gene names (unchecked): SLC2A4, GCG, GLP1R, ZGLP1, EHMT1, DPP4, FAP

Caption: An overview of the impact of dipeptidyl peptidase (DPP)-IV inhibitors on the kidney and the insulin signaling pathways. The key aspects of the insulin signaling pathway, such as insulin binding, signal cascade, exocytosis, and glucose entry, are presented. DPP-IV inhibitors (DPP-IVis) are non-insulin glucose-lowering agents that are members of the incretin family. They are able to improve glycemic control while maintaining an acceptable level of safety. In individuals with chronic kidney disease, these medications are associated with a minimal risk of hypoglycemia, no weight gain, and good overall tolerability. The results of clinical trials are still up for debate, even though several experimental and clinical research point to the possibility that DPP-IVis may exert considerable pleiotropic effects, particularly on the kidneys. The figure was created with BioRender.com.
Paper: A review on phytochemical and pharmacological facets of tropical ethnomedicinal plants as reformed DPP-IV inhibitors to regulate incretin activity. Srishti Chhabria, et al. Front Endocrinol (Lausanne). 2022;13:1027237. PMC9691845, F1
Pathway figure: Review on phytochemical and pharmacological facets of tropical ethnomedicinal plants as reformed DPP-IV inhibitors to regulate incretin activity
